Possible Homo sapiens genes, matched automatically to the figure's text: ERVK-8, ERVK-10, ERVK-9, ERVK-21, ERVK-18, ERVK-25, ERVK-24, ERVK-19, NELFCD, IGHE, C5, C5AR1

Caption: The main pathogenic mechanism of blister formation in patients with BP: Autoimmune abnormalities such as dysfunction of Th cells and Treg cells lead to the production of anti-BP180 autoantibodies, among which BP180IgG and IgE are the main pathogenic antibodies for blister formation. (1) Mechanical damage: Both BP180IgG and IgE could bind to the NC16A domain of BP180, resulting in BP180 internalization, thus decreasing the adhesion; (2) Inflammatory injury: BP180IgG and IgE could also activate keratinocytes to release IL-8 and other cytokines by binding to BP180. Moreover, BP180IgG and IgE also activate mast cells in a complement-dependent or independent way to release cytokines and mMCP-4. These above cytokines and mMCP-4 recruit and activate inflammatory cells dominated by eosinophils and neutrophils to magnify the inflammatory response of skin lesions and cause tissue damage; (3) Specific pathways of mast cell activation: BP180IgG and IgE directly activate mast cells by binding to FcγR or FcϵR of mast cells. BP180IgG binding BP180 also activate the complement cascade pathway to produce C5a, which binds to the C5aR of mast cells and indirectly causes mast cell activation.
Paper: Emerging Biomarkers and Therapeutic Strategies for Refractory Bullous Pemphigoid. Tong Zhou, et al. Front Immunol. 2021;12:718073. PMC8421646, F1
Pathway figure: Emerging Biomarkers and Therapeutic Strategies for Refractory Bullous Pemphigoid
